EC 3.4.23.B19: plasmepsin V (BRENDA)
Reaction: cleavage of hemoglobin. In contrast to the food vacuole plasmepsins, detergent-solubilized PM V does not bind the aspartic protease inhibitor pepstatin.
Class: Hydrolases > Acting on peptide bonds (peptidases) > Aspartic endopeptidases
Synonyms: plasmepsin V, PM V

Protein in Plasmodium falciparum: studied in [Klemba 2005]; PMV (Q8I6Z5) (isolate 3D7) [Sittikul 2018, Gazdik 2016, Meissner 2019, Boonyalai 2015, Loymunkong 2019, Hodder 2015, Tarr 2015, Bedi 2016]; PMV (Q8I6Z5) [Marapana 2018, Boonyalai 2018, McGillewie 2015]
Natural substrates and products in Plasmodium falciparum: erythrocyte membrane protein 2 + H2O -> ? (i.e. Dabcyl-RYVRILSETEE-Edans) [Sittikul 2018]; histidine-rich protein II + H2O -> ? (i.e. Dabcyl-LNKRLLHETQE-Edans) [Sittikul 2018]; Hemoglobin + H2O -> ? [McGillewie 2015]
Substrates and products in Plasmodium falciparum: Dabcyl-RYVRELSETE-Edans + H2O -> ? (about 68% activity compared to the EMP2 peptide Dabcyl-RYVRILSETE-Edans) [Boonyalai 2015]; Dabcyl-RYVRILEETE-Edans + H2O -> ? (about 28% activity compared to the EMP2 peptide Dabcyl-RYVRILSETE-Edans) [Boonyalai 2015]; Dabcyl-RYVRILVETE-Edans + H2O -> ? (about 28% activity compared to the EMP2 peptide Dabcyl-RYVRILSETE-Edans) [Boonyalai 2015]; Dabcyl-RYVRKLSETE-Edans + H2O -> ? (about 70% activity compared to the EMP2 peptide Dabcyl-RYVRILSETE-Edans) [Boonyalai 2015]; EMP2 + H2O -> Dabcyl-RYVRIL + SETE-Edans (i.e. Dabcyl-RYVRILSETE-Edans) [Boonyalai 2015]; HRPII + H2O -> ? (i.e. Dabcyl-LNKRLLHETQE-Edans) [Boonyalai 2015, Loymunkong 2019]; EMP2 + H2O -> ? (i.e. Dabcyl-RYVRILSETEE-Edans) [Loymunkong 2019]; no activity with DABCYL-KAVHYLEHNVKE-EDANS and Dabcyl-RYVAIASATEE-Edans [Loymunkong 2019]; Dabcyl-RNKKTLAQKQ-E-Edans + H2O -> ? [Hodder 2015]; Dabcyl-RNKRTIAQKQ-E-Edans + H2O -> ? [Hodder 2015]; Dabcyl-RNKRTLAQKQ-E-Edans + H2O -> ? [Hodder 2015]; HRP2 peptide + H2O -> ? [Boonyalai 2018]; KAHRP protein + H2O -> ? [Boonyalai 2018]; MSP1 peptide + H2O -> ? [Boonyalai 2018]; RTLVD + H2O -> ? [Bedi 2016]
Inhibitors (-) in Plasmodium falciparum: in contrast to the food vacuole plasmepsins, detergent-solubilized PM V does not bind the aspartic protease inhibitor pepstatin [Klemba 2005]; 3-(3-hydroxy-1,4-dioxo-1,4-dihydronaphthalen-2-yl)-2,2-dimethylpropyl heptanoate (58.6% residual activity at 0.05 mM) [Sittikul 2018]; 3-(3-hydroxy-1,4-dioxo-1,4-dihydronaphthalen-2-yl)-2,2-dimethylpropyl tridecanoate (49.5% residual activity at 0.05 mM) [Sittikul 2018]; Cu2+ [Sittikul 2018]; Fe3+ [Sittikul 2018]; Hg2+ [Sittikul 2018]; not influenced by Ca2+; pepstatin A cannot inhibit refolded enzyme activity [Sittikul 2018]; NKPSL4 (59.3% residual activity at 0.05 mM) [Sittikul 2018]; rhinacanthin-M (60.9% residual activity at 0.05 mM) [Sittikul 2018]; rhinacanthin-N (63.3% residual activity at 0.05 mM) [Sittikul 2018]; 3-amino-N-[(benzyloxy)carbonyl]-L-phenylalanyl-N-[(3S,4S)-3-hydroxy-6-methyl-1-oxo-1-[(2-phenylethyl)amino]heptan-4-yl]-L-valinamide [Gazdik 2016]; 4-amino-N-[(benzyloxy)carbonyl]-L-phenylalanyl-N-[(3S,4S)-3-hydroxy-6-methyl-1-oxo-1-[(2-phenylethyl)amino]heptan-4-yl]-L-valinamide [Gazdik 2016]; N-[(benzyloxy)carbonyl]-3-carbamimidamido-L-phenylalanyl-N-[(3S,4S)-3-hydroxy-6-methyl-1-oxo-1-[(2-phenylethyl)amino]heptan-4-yl]-L-valinamide [Gazdik 2016]; N-[(benzyloxy)carbonyl]-4-carbamimidamido-L-phenylalanyl-N-[(3S,4S)-3-hydroxy-6-methyl-1-oxo-1-[(2-phenylethyl)amino]heptan-4-yl]-L-valinamide [Gazdik 2016]; N-[(benzyloxy)carbonyl]-O-carbamimidamido-L-homoseryl-N-[(3S,4S)-3-hydroxy-6-methyl-1-oxo-1-[(2-phenylethyl)amino]heptan-4-yl]-L-valinamide [Gazdik 2016]; N2-[(benzyloxy)carbonyl]-L-arginyl-N-[(3S,4S)-3-hydroxy-6-methyl-1-oxo-1-[(2-phenylethyl)amino]heptan-4-yl]-L-valinamide [Gazdik 2016]; N2-[(benzyloxy)carbonyl]-N-carbamimidoyl-L-glutaminyl-N-[(3S,4S)-3-hydroxy-6-methyl-1-oxo-1-[(2-phenylethyl)amino]heptan-4-yl]-L-valinamide [Gazdik 2016]; N2-[(benzyloxy)carbonyl]-N5-(methylsulfonyl)-L-ornithyl-N-[(3S,4S)-3-hydroxy-6-methyl-1-oxo-1-[(2-phenylethyl)amino]heptan-4-yl]-L-valinamide [Gazdik 2016]; N2-[(benzyloxy)carbonyl]-N5-(N-cyanocarbamimidoyl)-L-ornithyl-N-[(3S,4S)-3-hydroxy-6-methyl-1-oxo-1-[(2-phenylethyl)amino]heptan-4-yl]-L-valinamide [Gazdik 2016]; N2-[(benzyloxy)carbonyl]-N5-(N-hydroxycarbamimidoyl)-L-ornithyl-N-[(3S,4S)-3-hydroxy-6-methyl-1-oxo-1-[(2-phenylethyl)amino]heptan-4-yl]-L-valinamide [Gazdik 2016]; N2-[(benzyloxy)carbonyl]-N5-(N-methoxycarbamimidoyl)-L-ornithyl-N-[(3S,4S)-3-hydroxy-6-methyl-1-oxo-1-[(2-phenylethyl)amino]heptan-4-yl]-L-valinamide [Gazdik 2016]
Inhibitors (-) in Plasmodium falciparum: N2-[(benzyloxy)carbonyl]-N5-(N-methylcarbamimidoyl)-L-ornithyl-N-[(3S,4S)-3-hydroxy-6-methyl-1-oxo-1-[(2-phenylethyl)amino]heptan-4-yl]-L-valinamide [Gazdik 2016]; N2-[(benzyloxy)carbonyl]-N5-(N-nitrocarbamimidoyl)-L-ornithyl-N-[(3S,4S)-3-hydroxy-6-methyl-1-oxo-1-[(2-phenylethyl)amino]heptan-4-yl]-L-valinamide [Gazdik 2016]; N2-[(benzyloxy)carbonyl]-N5-(propan-2-yl)-L-ornithyl-N-[(3S,4S)-3-hydroxy-6-methyl-1-oxo-1-[(2-phenylethyl)amino]heptan-4-yl]-L-valinamide [Gazdik 2016]; N2-[(benzyloxy)carbonyl]-N5-carbamimidoyl-N5-methyl-L-ornithyl-N-[(3S,4S)-3-hydroxy-6-methyl-1-oxo-1-[(2-phenylethyl)amino]heptan-4-yl]-L-valinamide [Gazdik 2016]; N2-[(benzyloxy)carbonyl]-N5-carbamoyl-L-ornithyl-N-[(3S,4S)-3-hydroxy-6-methyl-1-oxo-1-[(2-phenylethyl)amino]heptan-4-yl]-L-valinamide [Gazdik 2016]; N2-[(benzyloxy)carbonyl]-N5-ethanimidoyl-L-ornithyl-N-[(3S,4S)-3-hydroxy-6-methyl-1-oxo-1-[(2-phenylethyl)amino]heptan-4-yl]-L-valinamide [Gazdik 2016]; N5-acetyl-N2-[(benzyloxy)carbonyl]-L-ornithyl-N-[(3S,4S)-3-hydroxy-6-methyl-1-oxo-1-[(2-phenylethyl)amino]heptan-4-yl]-L-valinamide [Gazdik 2016]; WEHI-842 (potent inhibitor) [Gazdik 2016, Hodder 2015]; WEHI-916 (potent inhibitor) [Gazdik 2016]; lopinavir [Meissner 2019, Bedi 2016]; N'-benzyl-2-(8-methyl-2,4-dioxo-1,3-diazaspiro[4.5]dec-3-yl)-N'-phenylacetohydrazide (ZINC36767691) [Meissner 2019]; N,N'-(propane-1,3-diyl)bis(2-bromobenzamide) (ZINC02802008) [Meissner 2019]; N-(2-[[(2-fluorophenyl)methyl]amino]-2-oxoethyl)-2-iodobenzamide (ZINC07922110) [Meissner 2019]; nelfinavir [Meissner 2019, Bedi 2016]; ritonavir [Meissner 2019, Bedi 2016]; saquinavir [Meissner 2019, Bedi 2016]; tert-butyl (3-[[(2-methyl-1H-indol-3-yl)carbonyl]amino]propyl)(pyridin-3-ylmethyl)carbamate (ZINC72012008) [Meissner 2019]; WEHI-842 [Meissner 2019]; WEHI-916 [Meissner 2019, Hodder 2015]; the truncated enzyme PMVm84 is not inhibited by pepstatin A [Boonyalai 2015]; nelfinavir (the truncated enzyme PMVm84 exhibits about 53% residual activity at 0.1 mM) [Boonyalai 2015]; phenylmethylsulfonyl fluoride (the truncated enzyme PMVm84 exhibits about 70% residual activity at 0.1 mM) [Boonyalai 2015]; Ca2+ (about 75% residual activity at 0.5 mM) [Loymunkong 2019]; Hg2+ (about 20-30% residual activity at 0.5 mM) [Loymunkong 2019]; BJC060 [Bedi 2016]; BMS655295 [Bedi 2016]; KNI10006 [Bedi 2016]; KNI10395 [Bedi 2016]; KNI764 [Bedi 2016]; KVLstatin [Bedi 2016]; NVPBAV544 [Bedi 2016]; pepstatin A [Bedi 2016]; RVIstatin [Bedi 2016]
Inhibitors (-) in Plasmodium falciparum: RVLstatin [Bedi 2016]; SCH726222 [Bedi 2016]; SCH743641 [Bedi 2016]; SCH743813 [Bedi 2016]; SCH745966 [Bedi 2016]
IC50 in Plasmodium falciparum: 0.02225 mM for 3-(3-hydroxy-1,4-dioxo-1,4-dihydronaphthalen-2-yl)-2,2-dimethylpropyl heptanoate (at pH 6.5 and 25°C) [Sittikul 2018]; 0.06894 mM for 3-(3-hydroxy-1,4-dioxo-1,4-dihydronaphthalen-2-yl)-2,2-dimethylpropyl tridecanoate (at pH 6.5 and 25°C) [Sittikul 2018]; 0.00001 mM for WEHI-842 (pH and temperature not specified in the publication) [Gazdik 2016]; 0.000121 mM for WEHI-916 (pH and temperature not specified in the publication) [Gazdik 2016]; 0.000128 mM for N2-[(benzyloxy)carbonyl]-L-arginyl-N-[(3S,4S)-3-hydroxy-6-methyl-1-oxo-1-[(2-phenylethyl)amino]heptan-4-yl]-L-valinamide (at pH 6.4 and 37°C) [Gazdik 2016]; 0.00274 mM for N-[(benzyloxy)carbonyl]-O-carbamimidamido-L-homoseryl-N-[(3S,4S)-3-hydroxy-6-methyl-1-oxo-1-[(2-phenylethyl)amino]heptan-4-yl]-L-valinamide (at pH 6.4 and 37°C) [Gazdik 2016]; 0.00388 mM for N2-[(benzyloxy)carbonyl]-N5-(N-hydroxycarbamimidoyl)-L-ornithyl-N-[(3S,4S)-3-hydroxy-6-methyl-1-oxo-1-[(2-phenylethyl)amino]heptan-4-yl]-L-valinamide (at pH 6.4 and 37°C) [Gazdik 2016]; 0.0377 mM for N2-[(benzyloxy)carbonyl]-N5-(N-methylcarbamimidoyl)-L-ornithyl-N-[(3S,4S)-3-hydroxy-6-methyl-1-oxo-1-[(2-phenylethyl)amino]heptan-4-yl]-L-valinamide (at pH 6.4 and 37°C) [Gazdik 2016]; 0.0403 mM for N2-[(benzyloxy)carbonyl]-N5-ethanimidoyl-L-ornithyl-N-[(3S,4S)-3-hydroxy-6-methyl-1-oxo-1-[(2-phenylethyl)amino]heptan-4-yl]-L-valinamide (at pH 6.4 and 37°C) [Gazdik 2016]; 0.0416 mM for N2-[(benzyloxy)carbonyl]-N-carbamimidoyl-L-glutaminyl-N-[(3S,4S)-3-hydroxy-6-methyl-1-oxo-1-[(2-phenylethyl)amino]heptan-4-yl]-L-valinamide (at pH 6.4 and 37°C) [Gazdik 2016]; 0.05 mM for N2-[(benzyloxy)carbonyl]-N5-carbamoyl-L-ornithyl-N-[(3S,4S)-3-hydroxy-6-methyl-1-oxo-1-[(2-phenylethyl)amino]heptan-4-yl]-L-valinamide (at pH 6.4 and 37°C) [Gazdik 2016]; 0.05 mM for 3-amino-N-[(benzyloxy)carbonyl]-L-phenylalanyl-N-[(3S,4S)-3-hydroxy-6-methyl-1-oxo-1-[(2-phenylethyl)amino]heptan-4-yl]-L-valinamide (IC50 above 0.05 mM, at pH 6.4 and 37°C) [Gazdik 2016]; 0.05 mM for 4-amino-N-[(benzyloxy)carbonyl]-L-phenylalanyl-N-[(3S,4S)-3-hydroxy-6-methyl-1-oxo-1-[(2-phenylethyl)amino]heptan-4-yl]-L-valinamide (IC50 above 0.05 mM, at pH 6.4 and 37°C) [Gazdik 2016]; 0.05 mM for N-[(benzyloxy)carbonyl]-3-carbamimidamido-L-phenylalanyl-N-[(3S,4S)-3-hydroxy-6-methyl-1-oxo-1-[(2-phenylethyl)amino]heptan-4-yl]-L-valinamide (IC50 above 0.05 mM, at pH 6.4 and 37°C) [Gazdik 2016]; 0.05 mM for N-[(benzyloxy)carbonyl]-4-carbamimidamido-L-phenylalanyl-N-[(3S,4S)-3-hydroxy-6-methyl-1-oxo-1-[(2-phenylethyl)amino]heptan-4-yl]-L-valinamide (IC50 above 0.05 mM, at pH 6.4 and 37°C) [Gazdik 2016]
IC50 in Plasmodium falciparum: 0.05 mM for N2-[(benzyloxy)carbonyl]-N5-(methylsulfonyl)-L-ornithyl-N-[(3S,4S)-3-hydroxy-6-methyl-1-oxo-1-[(2-phenylethyl)amino]heptan-4-yl]-L-valinamide (IC50 above 0.05 mM, at pH 6.4 and 37°C) [Gazdik 2016]; 0.05 mM for N2-[(benzyloxy)carbonyl]-N5-(N-cyanocarbamimidoyl)-L-ornithyl-N-[(3S,4S)-3-hydroxy-6-methyl-1-oxo-1-[(2-phenylethyl)amino]heptan-4-yl]-L-valinamide (IC50 above 0.05 mM, at pH 6.4 and 37°C) [Gazdik 2016]; 0.05 mM for N2-[(benzyloxy)carbonyl]-N5-(N-nitrocarbamimidoyl)-L-ornithyl-N-[(3S,4S)-3-hydroxy-6-methyl-1-oxo-1-[(2-phenylethyl)amino]heptan-4-yl]-L-valinamide (IC50 above 0.05 mM, at pH 6.4 and 37°C) [Gazdik 2016]; 0.05 mM for N2-[(benzyloxy)carbonyl]-N5-(propan-2-yl)-L-ornithyl-N-[(3S,4S)-3-hydroxy-6-methyl-1-oxo-1-[(2-phenylethyl)amino]heptan-4-yl]-L-valinamide (IC50 above 0.05 mM, at pH 6.4 and 37°C) [Gazdik 2016]; 0.05 mM for N2-[(benzyloxy)carbonyl]-N5-carbamimidoyl-N5-methyl-L-ornithyl-N-[(3S,4S)-3-hydroxy-6-methyl-1-oxo-1-[(2-phenylethyl)amino]heptan-4-yl]-L-valinamide (IC50 above 0.05 mM, at pH 6.4 and 37°C) [Gazdik 2016]; 0.05 mM for N5-acetyl-N2-[(benzyloxy)carbonyl]-L-ornithyl-N-[(3S,4S)-3-hydroxy-6-methyl-1-oxo-1-[(2-phenylethyl)amino]heptan-4-yl]-L-valinamide (IC50 above 0.05 mM, at pH 6.4 and 37°C) [Gazdik 2016]; 0.18 mM for N2-[(benzyloxy)carbonyl]-N5-(N-methoxycarbamimidoyl)-L-ornithyl-N-[(3S,4S)-3-hydroxy-6-methyl-1-oxo-1-[(2-phenylethyl)amino]heptan-4-yl]-L-valinamide (at pH 6.4 and 37°C) [Gazdik 2016]; 0.0487 mM for tert-butyl (3-[[(2-methyl-1H-indol-3-yl)carbonyl]amino]propyl)(pyridin-3-ylmethyl)carbamate (pH and temperature not specified in the publication) [Meissner 2019]; 0.0856 mM for N'-benzyl-2-(8-methyl-2,4-dioxo-1,3-diazaspiro[4.5]dec-3-yl)-N'-phenylacetohydrazide (pH and temperature not specified in the publication) [Meissner 2019]; 0.0000002 mM for WEHI-842 (at pH 6.4 and 37°C) [Hodder 2015]; 0.0000035 mM for WEHI-916 (at pH 6.4 and 37°C) [Hodder 2015]
KM in Plasmodium falciparum: 0.00021 mM for EMP2 (truncated enzyme PMVp37, at pH 6.5 and 37°C) [Boonyalai 2015]; 0.00029 mM for EMP2 (truncated enzyme PMVm84, at pH 6.5 and 37°C) [Boonyalai 2015]; 0.00038 mM for HRPII (truncated enzyme PMVm84, at pH 6.5 and 37°C) [Boonyalai 2015]; 0.00114 mM for HRPII (truncated enzyme PMVp37, at pH 6.5 and 37°C) [Boonyalai 2015]; 0.00342 mM for EMP2 (mutant enzyme C178S, at pH 6.5 and 25°C) [Loymunkong 2019]; 0.00374 mM for HRPII (mutant enzyme C178S, at pH 6.5 and 25°C) [Loymunkong 2019]; 0.00384 mM for EMP2 (wild type enzyme, at pH 6.5 and 25°C) [Loymunkong 2019]; 0.00422 mM for HRPII (wild type enzyme, at pH 6.5 and 25°C) [Loymunkong 2019]; 0.00478 mM for EMP2 (mutant enzyme C178A, at pH 6.5 and 25°C) [Loymunkong 2019]; 0.00509 mM for HRPII (mutant enzyme C178A, at pH 6.5 and 25°C) [Loymunkong 2019]; 0.00957 mM for HRPII (mutant enzyme D118N, at pH 6.5 and 25°C) [Loymunkong 2019]; 0.00969 mM for EMP2 (mutant enzyme D118N, at pH 6.5 and 25°C) [Loymunkong 2019]; 0.0135 mM for EMP2 (mutant enzyme D365N, at pH 6.5 and 25°C) [Loymunkong 2019]; 0.0142 mM for HRPII (mutant enzyme D365N, at pH 6.5 and 25°C) [Loymunkong 2019]; 0.02443 mM for Dabcyl-RNKRTLAQKQ-E-Edans (at pH 6.4 and 37°C) [Hodder 2015]
kcat in Plasmodium falciparum: 0.12 s-1 for HRPII (truncated enzyme PMVm84, at pH 6.5 and 37°C) [Boonyalai 2015]; 0.13 s-1 for HRPII (truncated enzyme PMVp37, at pH 6.5 and 37°C) [Boonyalai 2015]; 0.19 s-1 for EMP2 (truncated enzyme PMVm84, at pH 6.5 and 37°C) [Boonyalai 2015]; 0.23 s-1 for EMP2 (truncated enzyme PMVp37, at pH 6.5 and 37°C) [Boonyalai 2015]; 2.19 s-1 for HRPII (mutant enzyme D365N, at pH 6.5 and 25°C) [Loymunkong 2019]; 2.26 s-1 for EMP2 (mutant enzyme D365N, at pH 6.5 and 25°C) [Loymunkong 2019]; 2.35 s-1 for HRPII (mutant enzyme D118N, at pH 6.5 and 25°C) [Loymunkong 2019]; 2.56 s-1 for EMP2 (mutant enzyme D118N, at pH 6.5 and 25°C) [Loymunkong 2019]; 2.79 s-1 for HRPII (mutant enzyme C178A, at pH 6.5 and 25°C) [Loymunkong 2019]; 2.97 s-1 for HRPII (wild type enzyme, at pH 6.5 and 25°C) [Loymunkong 2019]; 3.01 s-1 for EMP2 (mutant enzyme C178A, at pH 6.5 and 25°C) [Loymunkong 2019]; 3.12 s-1 for EMP2 (wild type enzyme, at pH 6.5 and 25°C) [Loymunkong 2019]; 3.35 s-1 for EMP2 (mutant enzyme C178S, at pH 6.5 and 25°C) [Loymunkong 2019]; 3.36 s-1 for HRPII (mutant enzyme C178S, at pH 6.5 and 25°C) [Loymunkong 2019]; 1.86 s-1 for Dabcyl-RNKRTLAQKQ-E-Edans (at pH 6.4 and 37°C) [Hodder 2015]
kcat/KM in Plasmodium falciparum: 110 mM-1 s-1 for HRPII (truncated enzyme PMVp37, at pH 6.5 and 37°C) [Boonyalai 2015]; 310 mM-1 s-1 for HRPII (truncated enzyme PMVm84, at pH 6.5 and 37°C) [Boonyalai 2015]; 6500 mM-1 s-1 for EMP2 (truncated enzyme PMVm84, at pH 6.5 and 37°C) [Boonyalai 2015]; 10900 mM-1 s-1 for EMP2 (truncated enzyme PMVp37, at pH 6.5 and 37°C) [Boonyalai 2015]; 154 mM-1 s-1 for HRPII (mutant enzyme D365N, at pH 6.5 and 25°C) [Loymunkong 2019]; 167 mM-1 s-1 for EMP2 (mutant enzyme D365N, at pH 6.5 and 25°C) [Loymunkong 2019]; 245 mM-1 s-1 for HRPII (mutant enzyme D118N, at pH 6.5 and 25°C) [Loymunkong 2019]; 264 mM-1 s-1 for EMP2 (mutant enzyme D118N, at pH 6.5 and 25°C) [Loymunkong 2019]; 549 mM-1 s-1 for HRPII (mutant enzyme C178A, at pH 6.5 and 25°C) [Loymunkong 2019]; 630 mM-1 s-1 for EMP2 (mutant enzyme C178A, at pH 6.5 and 25°C) [Loymunkong 2019]; 704 mM-1 s-1 for HRPII (wild type enzyme, at pH 6.5 and 25°C) [Loymunkong 2019]; 813 mM-1 s-1 for EMP2 (wild type enzyme, at pH 6.5 and 25°C) [Loymunkong 2019]; 898 mM-1 s-1 for HRPII (mutant enzyme C178S, at pH 6.5 and 25°C) [Loymunkong 2019]; 981 mM-1 s-1 for EMP2 (mutant enzyme C178S, at pH 6.5 and 25°C) [Loymunkong 2019]; 80 mM-1 s-1 for Dabcyl-RNKRTLAQKQ-E-Edans (at pH 6.4 and 37°C) [Hodder 2015]
Specific activity in Plasmodium falciparum: 0.0009 µmol/min/mg (mutant enzyme D118N/D365N, with HRPII as substrate, at pH 6.5 and 25°C) [Loymunkong 2019]; 0.01 µmol/min/mg (mutant enzyme D118N/D365N, with EMP2 as substrate, at pH 6.5 and 25°C) [Loymunkong 2019]; 0.022 µmol/min/mg (mutant enzyme D365N, with HRPII as substrate, at pH 6.5 and 25°C) [Loymunkong 2019]; 0.027 µmol/min/mg (mutant enzyme D365N, with EMP2 as substrate, at pH 6.5 and 25°C) [Loymunkong 2019]; 0.041 µmol/min/mg (mutant enzyme D118N, with HRPII as substrate, at pH 6.5 and 25°C) [Loymunkong 2019]; 0.05 µmol/min/mg (mutant enzyme D118N, with EMP2 as substrate, at pH 6.5 and 25°C) [Loymunkong 2019]; 0.055 µmol/min/mg (mutant enzyme C178A, with HRPII as substrate, at pH 6.5 and 25°C) [Loymunkong 2019]; 0.083 µmol/min/mg (wild type enzyme, with HRPII as substrate, at pH 6.5 and 25°C) [Loymunkong 2019]; 0.088 µmol/min/mg (mutant enzyme C178A, with EMP2 as substrate, at pH 6.5 and 25°C) [Loymunkong 2019]; 0.09 µmol/min/mg (mutant enzyme C178S, with HRPII as substrate, at pH 6.5 and 25°C) [Loymunkong 2019]; 0.09 µmol/min/mg (wild type enzyme, with EMP2 as substrate, at pH 6.5 and 25°C) [Loymunkong 2019]; 0.114 µmol/min/mg (mutant enzyme C178S, with EMP2 as substrate, at pH 6.5 and 25°C) [Loymunkong 2019]
Function in Plasmodium falciparum: metabolism (the enzyme is responsible for the cleavage of the Plasmodium export element (PEXEL) motif at the N-terminus of several hundreds of the exported proteins) [Boonyalai 2015]; physiological function (the enzyme processes proteins for export into the host erythrocyte and plays a crucial role in parasite virulence and survival) [Loymunkong 2019]; metabolism (the enzyme cleaves malaria effector proteins in a distinct endoplasmic reticulum translocation interactome for export to the erythrocyte) [Marapana 2018]; malfunction (plasmepsin V inhibition blocks export of malaria proteins to human erythrocytes and inhibits parasite growth) [Hodder 2015]; malfunction (disruption of the enzyme gene leads to a developmental arrest in the subsequent erythrocytic cycle) [Boonyalai 2018]; physiological function (the enzyme is essential for the survival, development and virulence of the parasite in the erythrocyte) [Bedi 2016]
Localisation in Plasmodium falciparum: endoplasmic reticulum (in intraerythrocytic parasites, PM V is located in the endoplasmic reticulum but not in ERD2-associated Golgi structures) [Klemba 2005]; membrane (integral membrane protein) [Klemba 2005]; endoplasmic reticulum [Loymunkong 2019, Marapana 2018, Boonyalai 2018, Bedi 2016]; endoplasmic reticulum membrane (the enzyme faces the endoplasmic reticulum lumen) [Tarr 2015]
Source tissue in Plasmodium falciparum: erythrocytic stage (expressed over the course of asexual intraerythrocytic development) [Klemba 2005]; ring stage (the amount of PM V in the parasite is lowest in the ring stage and increases steadily through schizogony) [Klemba 2005]; schizont (in trophozoites and schizonts, PM V is concentrated around the nucleus with lower levels dispersed in the surrounding cytoplasm) [Klemba 2005]; trophozoite (the amount of PM V in the parasite is lowest in the ring stage and increases steadily through schizogony. In trophozoites and schizonts, PM V is concentrated around the nucleus with lower levels dispersed in the surrounding cytoplasm) [Klemba 2005]
Variants in Plasmodium falciparum: C178A (the mutant shows reduced activity compared to the wild type enzyme) [Loymunkong 2019]; C178S (the mutant shows increased activity compared to the wild type enzyme) [Loymunkong 2019]; D118N (the mutant shows reduced activity compared to the wild type enzyme) [Loymunkong 2019]; D118N/D365N (the mutant shows reduced activity compared to the wild type enzyme) [Loymunkong 2019]; D365N (the mutant shows reduced activity compared to the wild type enzyme) [Loymunkong 2019]
Subunits in Plasmodium falciparum: x * 50620, mature enzyme, calculated from amino acid sequence [Sittikul 2018]; x * 54600, truncated enzyme PMVm84, SDS-PAGE [Boonyalai 2015]; x * 59700, truncated enzyme PMVp37, SDS-PAGE [Boonyalai 2015]; x * 53000, SDS-PAGE [Loymunkong 2019]; x * 60000, SDS-PAGE [Marapana 2018]; x * 68000, calculated from amino acid sequence [Boonyalai 2018]
pH optimum in Plasmodium falciparum: 6.5 [Boonyalai 2015]
pH range in Plasmodium falciparum: 5.5-7 (more than 50% activity between pH 5.5 and 7.0) [Boonyalai 2015]
Cloning in Plasmodium falciparum: expressed in Escherichia coli BL21 (DE3) cells [Sittikul 2018, Loymunkong 2019]; expressed as thioredoxin fusion proteins in Escherichia coli L21(DE3) cells [Boonyalai 2015]; expressed in Sf21 insect cells [Hodder 2015]
Purification in Plasmodium falciparum: HiTrap Q column chromatography and HisTrap column chromatography [Sittikul 2018]; HisTrap column chromatography and Hitrap Q column chromatography [Boonyalai 2015, Loymunkong 2019]; Superdex 75 gel filtration [Hodder 2015]
Renaturation in Plasmodium falciparum: using a 10-volume rapid dilution into 20 mM Tris-HCl pH 8, 0.15 M NaCl, 1 mM GSH, 0.1 mM GSSG, and 10% (v/v) glycerol with gentle stirring at 25°C for 24 h [Sittikul 2018]
Names used in Plasmodium falciparum: plasmepsin V [Klemba 2005]; PM V [Klemba 2005]; PMV [Sittikul 2018, Gazdik 2016, Meissner 2019, Boonyalai 2015, Loymunkong 2019, Marapana 2018, Hodder 2015, Tarr 2015, Boonyalai 2018, Bedi 2016]; PMVm84 (mature truncated enzyme) [Sittikul 2018]; PMVm84 (truncated enzyme) [Boonyalai 2015]; PMVp37 (truncated enzyme) [Boonyalai 2015]; Plm V [McGillewie 2015]

Protein in Plasmodium vivax: A0A0H4FQ60 [Sappakhaw 2015]; studied in [L 2016]; Q6PRR9 [Hodder 2015]
Substrates and products in Plasmodium vivax: Dabcyl-LNKRELHETQE-Edans + H2O -> ? (about 50% activity compared to the HRPII peptide Dabcyl-LNKRLLHETQE-Edans) [Sappakhaw 2015]; Dabcyl-LNKRKLHETQE-Edans + H2O -> ? (about 130% activity compared to the HRPII peptide Dabcyl-LNKRLLHETQE-Edans) [Sappakhaw 2015]; Dabcyl-LNKRLLEETQE-Edans + H2O -> ? (about 50% activity compared to the HRPII peptide Dabcyl-LNKRLLHETQE-Edans) [Sappakhaw 2015]; Dabcyl-LNKRLLSETQE-Edans + H2O -> ? (about 180% activity compared to the HRPII peptide Dabcyl-LNKRLLHETQE-Edans) [Sappakhaw 2015]; Dabcyl-LNKRLLVETQE-Edans + H2O -> ? (about 150% activity compared to the HRPII peptide Dabcyl-LNKRLLHETQE-Edans) [Sappakhaw 2015]; Dabcyl-RYVRELSETEE-Edans + H2O -> ? (about 10-25% activity compared to the EMP2 peptide Dabcyl-RYVRILSETEE-Edans) [Sappakhaw 2015]; Dabcyl-RYVRILEETEE-Edans + H2O -> ? (about 7-30% activity compared to the EMP2 peptide Dabcyl-RYVRILSETEE-Edans) [Sappakhaw 2015]; Dabcyl-RYVRILVETEE-Edans + H2O -> ? (about 8-30% activity compared to the EMP2 peptide Dabcyl-RYVRILSETEE-Edans) [Sappakhaw 2015]; Dabcyl-RYVRKLSETEE-Edans + H2O -> ? (about 70% activity compared to the EMP2 peptide Dabcyl-RYVRILSETEE-Edans) [Sappakhaw 2015]; EMP2 + H2O -> ? (i.e. Dabcyl-RYVRILSETE-Edans, most efficient substrate. Replacing Ser by Val or Glu of the PfEMP2 peptide P1' position markedly reduces the enzyme activity of the enzyme) [Sappakhaw 2015]; HRPII + H2O -> ? (i.e. Dabcyl-LNKRLLHETQE-Edans. Replacing His by Val or Ser of the HRPII peptide P1' position increases the cleavage activity) [Sappakhaw 2015]; no activity with DABCYL-KAVHYLEHNVKE-EDANS and Dabcyl-RYVAIASATEE-Edans [Sappakhaw 2015]; Dabcyl-RNKKTLAQKQ-E-Edans + H2O -> ? [Hodder 2015]; Dabcyl-RNKRTIAQKQ-E-Edans + H2O -> ? [Hodder 2015]; Dabcyl-RNKRTLAQKQ-E-Edans + H2O -> ? [Hodder 2015]
Inhibitors (-) in Plasmodium vivax: menisporopsin A (10-30% inhibition at 0.01 mM, 40-60% inhibition at 0.1 mM) [Sappakhaw 2015]; not inhibited by pepstatin A and nelfinavir [Sappakhaw 2015]; phenylmethylsulfonyl fluoride (about 20% inhibition at 0.01 mM, 50-70% inhibition at 0.1 mM) [Sappakhaw 2015]; WEHI-842 [L 2016]; WEHI-916 [L 2016, Hodder 2015]; WEHI-842 (potent inhibitor) [Hodder 2015]
IC50 in Plasmodium vivax: 0.0000004 mM for WEHI-842 (at pH 6.4 and 37°C) [Hodder 2015]; 0.0000021 mM for WEHI-916 (at pH 6.4 and 37°C) [Hodder 2015]
KM in Plasmodium vivax: 0.00066 mM for EMP2 (proenzyme, at pH 6.5 and 25°C) [Sappakhaw 2015]; 0.00093 mM for HRPII (proenzyme, at pH 6.5 and 25°C) [Sappakhaw 2015]; 0.00096 mM for HRPII (mature enzyme, at pH 6.5 and 25°C) [Sappakhaw 2015]; 0.00139 mM for EMP2 (mature enzyme, at pH 6.5 and 25°C) [Sappakhaw 2015]; 0.00693 mM for Dabcyl-RNKRTLAQKQ-E-Edans (at pH 6.4 and 37°C) [Hodder 2015]
kcat in Plasmodium vivax: 0.05 s-1 for HRPII (mature enzyme, at pH 6.5 and 25°C) [Sappakhaw 2015]; 0.06 s-1 for HRPII (proenzyme, at pH 6.5 and 25°C) [Sappakhaw 2015]; 0.121 s-1 for EMP2 (proenzyme, at pH 6.5 and 25°C) [Sappakhaw 2015]; 0.203 s-1 for EMP2 (mature enzyme, at pH 6.5 and 25°C) [Sappakhaw 2015]; 3.64 s-1 for Dabcyl-RNKRTLAQKQ-E-Edans (at pH 6.4 and 37°C) [Hodder 2015]
kcat/KM in Plasmodium vivax: 55 mM-1 s-1 for HRPII (mature enzyme, at pH 6.5 and 25°C) [Sappakhaw 2015]; 66 mM-1 s-1 for HRPII (proenzyme, at pH 6.5 and 25°C) [Sappakhaw 2015]; 146 mM-1 s-1 for EMP2 (mature enzyme, at pH 6.5 and 25°C) [Sappakhaw 2015]; 183 mM-1 s-1 for EMP2 (proenzyme, at pH 6.5 and 25°C) [Sappakhaw 2015]; 530 mM-1 s-1 for Dabcyl-RNKRTLAQKQ-E-Edans (at pH 6.4 and 37°C) [Hodder 2015]
Function in Plasmodium vivax: metabolism (the enzyme is responsible for the cleavage of Plasmodium export element-tagged proteins destined for export outside of the host red blood cell) [L 2016]; malfunction (plasmepsin V inhibition blocks export of malaria proteins to human erythrocytes and inhibits parasite growth) [Hodder 2015]
Localisation in Plasmodium vivax: endoplasmic reticulum [L 2016]; membrane [L 2016]
Subunits in Plasmodium vivax: x * 61700, calculated from amino acid sequence [Sappakhaw 2015]
pH optimum in Plasmodium vivax: 6.5 [Sappakhaw 2015]
Cloning in Plasmodium vivax: expressed as thioredoxin fusion proteins in Escherichia coli BL21 (DE3) cells [Sappakhaw 2015]; expressed in High Five insect cells [Hodder 2015]
Purification in Plasmodium vivax: HisTrap column chromatography [Sappakhaw 2015]; Superdex 75 gel filtration [Hodder 2015]
Renaturation in Plasmodium vivax: using a 10-volume rapid dilution into 20 mM Tris-HCl pH 8.0, 1 mM reduced glutathione, 0.1 mM oxidized glutathione, 0.15 M NaCl, and 10% (v/v) glycerol with stirring at 25°C for 24 h [Sappakhaw 2015]
Names used in Plasmodium vivax: PMV [Sappakhaw 2015, Hodder 2015]; PlmV [L 2016]

Protein in Plasmodium vivax Thai: A0A0H4FQ60 [Sappakhaw 2015]
Substrates and products in Plasmodium vivax Thai: Dabcyl-LNKRELHETQE-Edans + H2O -> ? (about 50% activity compared to the HRPII peptide Dabcyl-LNKRLLHETQE-Edans) [Sappakhaw 2015]; Dabcyl-LNKRKLHETQE-Edans + H2O -> ? (about 130% activity compared to the HRPII peptide Dabcyl-LNKRLLHETQE-Edans) [Sappakhaw 2015]; Dabcyl-LNKRLLEETQE-Edans + H2O -> ? (about 50% activity compared to the HRPII peptide Dabcyl-LNKRLLHETQE-Edans) [Sappakhaw 2015]; Dabcyl-LNKRLLSETQE-Edans + H2O -> ? (about 180% activity compared to the HRPII peptide Dabcyl-LNKRLLHETQE-Edans) [Sappakhaw 2015]; no activity with DABCYL-KAVHYLEHNVKE-EDANS and Dabcyl-RYVAIASATEE-Edans [Sappakhaw 2015]

References:
[Klemba 2005] Klemba, M.; Goldberg, D.E. Characterization of plasmepsin V, a membrane-bound aspartic protease homolog in the endoplasmic reticulum of Plasmodium falciparum. (2005), Mol. Biochem. Parasitol., 143, 183-191.
[Sittikul 2018] Sittikul, P.; Songtawee, N.; Kongkathip, N.; Boonyalai, N. In vitro and in silico studies of naphthoquinones and peptidomimetics toward Plasmodium falciparum plasmepsin V (2018), Biochimie, 152, 159-173 .
[Gazdik 2016] Gazdik, M.; Jarman, K.E.; ONeill, M.T.; Hodder, A.N.; Lowes, K.N.; Jousset Sabroux, H.; Cowman, A.F.; Boddey, J.A.; Sleebs, B.E. Exploration of the P3 region of PEXEL peptidomimetics leads to a potent inhibitor of the Plasmodium protease, plasmepsin V (2016), Bioorg. Med. Chem., 24, 1993-2010 .
[Meissner 2019] Meissner, K.A.; Kronenberger, T.; Maltarollo, V.G.; Trossini, G.H.G.; Wrenger, C. Targeting the Plasmodium falciparum plasmepsin V by ligand-based virtual screening (2019), Chem. Biol. Drug Des., 93, 300-312 .
[Boonyalai 2015] Boonyalai, N.; Sittikul, P.; Yuvaniyama, J. Plasmodium falciparum plasmepsin V (PfPMV) Insights into recombinant expression, substrate specificity and active site structure (2015), Mol. Biochem. Parasitol., 201, 5-15 .
[Sappakhaw 2015] Sappakhaw, K.; Takasila, R.; Sittikul, P.; Wattana-Amorn, P.; Assavalapsakul, W.; Boonyalai, N. Biochemical characterization of plasmepsin V from Plasmodium vivax Thailand isolates Substrate specificity and enzyme inhibition (2015), Mol. Biochem. Parasitol., 204, 51-63 .
[Loymunkong 2019] Loymunkong, C.; Sittikul, P.; Songtawee, N.; Wongpanya, R.; Boonyalai, N. Yield improvement and enzymatic dissection of Plasmodium falciparum plasmepsin V (2019), Mol. Biochem. Parasitol., 231, 111188 .
[L 2016] L, M.; Soliman, M.E. The binding landscape of plasmepsin V and the implications for flap dynamics (2016), Mol. Biosyst., 12, 1457-1467 .
[Marapana 2018] Marapana, D.S.; Dagley, L.F.; Sandow, J.J.; Nebl, T.; Triglia, T.; Pasternak, M.; Dickerman, B.K.; Crabb, B.S.; Gilson, P.R.; Webb, A.I.; Boddey, J.A.; Cowman, A.F. Plasmepsin V cleaves malaria effector proteins in a distinct endoplasmic reticulum translocation interactome for export to the erythrocyte (2018), Nat. Microbiol., 3, 1010-1022 .
[Hodder 2015] Hodder, A.N.; Sleebs, B.E.; Czabotar, P.E.; Gazdik, M.; Xu, Y.; ONeill, M.T.; Lopaticki, S.; Nebl, T.; Triglia, T.; Smith, B.J.; Lowes, K.; Boddey, J.A.; Cowman, A.F. Structural basis for plasmepsin V inhibition that blocks export of malaria proteins to human erythrocytes (2015), Nat. Struct. Mol. Biol., 22, 590-596 .
[Tarr 2015] Tarr, S.J.; Osborne, A.R. Experimental determination of the membrane topology of the Plasmodium protease plasmepsin V (2015), PLoS ONE, 10, e0121786 .
[Boonyalai 2018] Boonyalai, N.; Collins, C.R.; Hackett, F.; Withers-Martinez, C.; Blackman, M.J. Essentiality of Plasmodium falciparum plasmepsin V (2018), PLoS ONE, 13, e0207621 .
[McGillewie 2015] McGillewie, L.; Soliman, M.E. Flap flexibility amongst plasmepsins I, II, III, IV, and V Sequence, structural, and molecular dynamics analyses (2015), Proteins, 83, 1693-1705 .
[Bedi 2016] Bedi, R.K.; Patel, C.; Mishra, V.; Xiao, H.; Yada, R.Y.; Bhaumik, P. Understanding the structural basis of substrate recognition by Plasmodium falciparum plasmepsin V to aid in the design of potent inhibitors (2016), Sci. Rep., 6, 31420 .